SMARCD3 (SWI/SNF related, matrix associated, actin dependent regulator of chromatin, subfamily d, member 3)
Signalling relations curated in SPIKE. Organism: Homo sapiens.

Member of: SWI/SNF (complex)
Upstream: TLX1 regulates (effect not stated) SMARCD3 by transcription regulation [Hoffmann 2004, PMID 15384172]
Interacts with: PPARG (Y2H) [PMID 14701856, 17145710]; SMARCC2 (IP) [PMID 16713569]; SMARCA2 (Y2H) [PMID 17145710]